MNXR102596: Phosphatidylglycerol synthase (n-C18:1)

Reaction: CMP (MNXM1103302) + Phosphatidylglycerophosphate (dioctadec-11-enoyl, n-C18:1) (MNXM5269) = sn-glycerol 3-phosphate (MNXM66) + CDP-1,2-dioctadec-11-enoylglycerol (MNXM736319)
Mass and charge balanced.
EC numbers: 2.7.8.5 (CDP-diacylglycerol--glycerol-3-phosphate 1-phosphatidyltransferase)

The same reaction in each source database:
- BiGG PGSA181 (Phosphatidylglycerol synthase (n-C18:1)): CMP C9H12N3O8P + H+ + Phosphatidylglycerophosphate (dioctadec-11-enoyl, n-C18:1) = CDP-1,2-dioctadec-11-enoylglycerol + Glycerol 3-phosphate
- VMH PGSA181: CDP-1,2-dioctadec-11-enoylglycerol + Glycerol 3-phosphate => h + CMP + Phosphatidylglycerophosphate (dioctadec-11-enoyl, n-C18:1)
